S1a-S3a:*-C1b:S3a-S3a
KEGG reaction class RC02303 (atom-type changes at the reaction centre, the different atoms and the matched atoms)

## Substrate-product pairs
* L-Cystine / Thiocysteine

## Reactions
* L-Cystine + H2O <=> Pyruvate + Ammonia + Thiocysteine (R02408)

## Pathways
* Cysteine and methionine metabolism (rn00270)
* Metabolic pathways (rn01100)

## Orthologs
* kynurenine---oxoglutarate transaminase / cysteine-S-conjugate beta-lyase / glutamine---phenylpyruvate transaminase [EC:2.6.1.7 4.4.1.13 2.6.1.64] (K00816)
* cystathionine gamma-lyase [EC:4.4.1.1] (K01758)
* cysteine-S-conjugate beta-lyase [EC:4.4.1.13] (K01760)
* cysteine-S-conjugate beta-lyase [EC:4.4.1.13] (K14155)
* cystathionine gamma-lyase / homocysteine desulfhydrase [EC:4.4.1.1 4.4.1.2] (K17217)
* L-cystine beta-lyase [EC:4.4.1.35] (K21623)
